Relations of Homo sapiens 3-mercaptolactate-cysteine disulfide in Recon X, through Pathway Commons
The pairs below are inferred automatically from reactions and complexes. Any citations are for those, not for the pair itself.

3-mercaptolactate-cysteine disulfide is produced from 3-Mercapto-lactic acid [PMID 6945862]; L-cysteine [PMID 6945862].